phosalacine biosynthesis (MetaCyc pathway; reactions matched in BKMS-react)

1. phosphoenolpyruvate = 3-phosphonopyruvate
   enzyme: phosphoenolpyruvate mutase (EC 5.4.2.9)
   note: natural substrates
   ids: KEGG R00661; MetaCyc PHOSPHOENOLPYRUVATE-MUTASE-RXN; BRENDA BR48374
2. 2-hydroxyethylphosphonate + NAD+ = phosphonoacetaldehyde + NADH + H+
   enzyme: phosphonoacetaldehyde reductase (NADH) (EC 1.1.1.309)
   note: natural substrates
   ids: MetaCyc RXN-9009; BRENDA BR49249
3. 2-hydroxyethylphosphonate + O2 = hydroxymethylphosphonate + formate
   enzyme: 2-hydroxyethylphosphonate dioxygenase (EC 1.13.11.72)
   note: natural substrates
   ids: KEGG R08864; MetaCyc RXN-10824; BRENDA BR50255
4. 2-(hydroxyphosphonoylmethyl)malate = 3-(hydroxyphosphonoylmethyl)malate
   enzyme: phosphinomethylmalate isomerase (EC 4.2.1.166)
   note: natural substrates
   ids: MetaCyc RXN-10830; BRENDA BR51657
5. CTP + phosphonoformate = CMP-5'-phosphonoformate + diphosphate
   enzyme: phosphonoformate cytidylyltransferase (EC 2.7.7.93)
   note: cytidylyltransferase; natural substrates
   ids: KEGG R08867; MetaCyc RXN-10834; BRENDA BR51763
6. acetyl-CoA + H2O + 3-(hydroxyphosphinoyl)pyruvate = phosphinomethylmalate + CoA
   enzyme: 2-phosphinomethylmalate synthase (EC 2.3.3.18)
   note: 2-phosphinomethylmalic acid synthase; natural substrates
   ids: KEGG R08870; MetaCyc RXN-10829; BRENDA BR51965
7. Demethylphosphinothricin + Acetyl-CoA <=> N-Acetyldemethylphosphinothricin + CoA
   enzyme: phosphinothricin acetyltransferase (EC 2.3.1.183) [Bacillus subtilis subsp. subtilis str. 168 ywnH]
   note: phosphinothricin acetyltransferase; natural substrates
   ids: KEGG R08871; MetaCyc RXN-10837
8. ATP + L-alanine = diphosphate + (L-alanyl)adenylate
   enzyme: L-alanine---[L-alanyl-carrier protein] ligase (EC 6.2.1.67); no enzyme assigned
   note: natural substrates
   ids: MetaCyc RXN-17190; BRENDA BR53253
9. carboxyphosphinopyruvate = (hydroxyphosphinyl)pyruvate + CO2
   enzyme: carboxyvinyl-carboxyphosphonate phosphorylmutase (EC 2.7.8.23) [Arabidopsis thaliana At1g77060]
   note: the second step of two-step reaction (see R05165, R08868+R08869)   following after R08868; natural substrates
   ids: KEGG R08869; MetaCyc RXN-10828; BRENDA BS358714
10. deamino alpha-keto demethylphosphinothricin + aminated amino group donor = demethyl-L-phosphinothricin + deaminated amino group donor
   enzyme:  (EC 2.6.1)
   note: natural substrates, generic
   ids: MetaCyc RXN-10832
11. CMP-5'-phosphonoformate + 3-phospho-D-glycerate + H2O = H+ + 2-phosphono-formylglycerate + CMP + phosphate
   enzyme:  (EC 2.7.1)
   note: natural substrates
   ids: MetaCyc RXN-10833
12. (hydroxymethyl)phosphonate + NADP+ = phosphonoformaldehyde + NADPH + H+
   enzyme:  (EC 1.1.1)
   note: natural substrates
   ids: MetaCyc RXN-10836
13. N-acetyldemethyl-L-phosphinothricin + ATP + H+ = N-acetyldemethylphosphinothricin adenylate + diphosphate
   enzyme:  (EC 2.7.7)
   note: natural substrates
   ids: MetaCyc RXN-17188
14. N-acetyldemethylphosphinothricinyl-L-alanyl-[PhsB non-ribosomal peptide synthase] + L-leucine + PhsC non-ribosomal peptide synthase + ATP = N-acetyldemethylphosphinothricinyl-L-alanyl-L-leucyl-[PhsC non-ribosomal peptide synthase] + AMP + diphosphate + PhsB non-ribosomal peptide synthase + H+
   enzyme:  (EC 2.3.1)
   note: natural substrates, generic, protein
   ids: MetaCyc RXN-17195
15. S-adenosyl-L-methionine + N-acetyldemethylphosphinothricyl-L-alanyl-L-leucine + reduced two electron carrier = N-acetylphosphinothricyl-L-alanyl-L-leucine + 5'-deoxyadenosine + L-methionine + S-adenosyl-L-homocysteine + H+ + oxidized electron carrier
   enzyme: N-acetyldemethylphosphinothricin P-methyltransferase (EC 2.1.1.326)
   note: natural substrates, generic
   ids: MetaCyc RXN-17197
16. 3-phosphonopyruvate = 2-phosphonoacetaldehyde + CO2
   enzyme: phosphonopyruvate decarboxylase (EC 4.1.1.82)
   note: natural substrates
   ids: KEGG R04053; MetaCyc 4.1.1.82-RXN; SABIO-RK 3786; BRENDA BR48645
17. 3-(hydroxyphosphonoylmethyl)malate + oxidized electron carrier + H+ = deamino alpha-keto demethylphosphinothricin + CO2 + reduced two electron carrier
   enzyme:  (EC 4.1.1)
   note: natural substrates, generic
   ids: MetaCyc RXN-10831
18. (L-alanyl)adenylate + PhsB non-ribosomal peptide synthase = L-alanyl-[PhsB non-ribosomal peptide synthase] + AMP + H+
   enzyme:  (EC 2.3.1)
   note: natural substrates, generic, protein
   ids: MetaCyc RXN-17191
19. 2-phosphono-formylglycerate = 1-carboxyvinyl carboxyphosphonate + H2O
   enzyme:  (EC 4.2.1)
   note: natural substrates
   ids: MetaCyc RXN-10826
20. phosphonoformaldehyde + H2O + NADP+ = phosphonoformate + NADPH + H+
   enzyme:  (EC 1.2.1)
   note: natural substrates
   ids: MetaCyc RXN-10835
21. N-acetyldemethylphosphinothricin adenylate + PhsA non-ribosomal peptide synthase = N-acetyldemethylphosphinothricinyl-[PhsA non-ribosomal peptide synthase] + AMP + H+
   enzyme:  (EC 2.3.1)
   note: natural substrates, generic, protein
   ids: MetaCyc RXN-17189
22. N-acetyldemethylphosphinothricinyl-L-alanyl-L-leucyl-[PhsC non-ribosomal peptide synthase] + H2O = N-acetyldemethylphosphinothricyl-L-alanyl-L-leucine + PhsC non-ribosomal peptide synthase + H+
   enzyme:  (EC 3.1.2)
   note: natural substrates, generic, protein
   ids: MetaCyc RXN-17196
23. N-acetylphosphinothricyl-L-alanyl-L-leucine + H2O = phosalacine + acetate
   enzyme:  (EC 3.1.1)
   note: natural substrates
   ids: MetaCyc RXN-17198
24. N-acetyldemethylphosphinothricinyl-[PhsA non-ribosomal peptide synthase] + L-alanyl-[PhsB non-ribosomal peptide synthase] = N-acetyldemethylphosphinothricinyl-L-alanyl-[PhsB non-ribosomal peptide synthase] + PhsA non-ribosomal peptide synthase + H+
   enzyme:  (EC 2.3.1)
   note: natural substrates, generic, protein
   ids: MetaCyc RXN-17192
25. 1-Carboxyvinyl carboxyphosphonate <=> Carboxyphosphonopyruvate
   enzyme: carboxyvinyl-carboxyphosphonate phosphorylmutase (EC 2.7.8.23) [Arabidopsis thaliana At1g77060]
   note: the first step of two-step reaction (see R05165, R08868+R08869)   subsequently R08869; natural substrates
   ids: KEGG R08868; MetaCyc RXN-10827
Gene names in square brackets are Swiss-Prot proteins with that EC number.